mir130a-1 (ZFIN:ZDB-MIRNAG-041228-20)
Organism: Danio rerio
Type: Gene Ontology causal activity model

Annotated activities:
- dre-mir-130a-1 acts causally upstream of or within miRNA-mediated post-transcriptional gene silencing [author statement without traceable support: PMID 12007417]
- dre-mir-130a-1 acts causally upstream of or within vasculature development [mutant phenotype: PMID 29232705]
- dre-mir-130a-1 acts causally upstream of or within sprouting angiogenesis [mutant phenotype: PMID 29232705]
- dre-mir-130a-1 has no recorded molecular function [no data found: GO_REF:0000015]
Other statements:
- dre-mir-130a-1 has no recorded location [no data found: GO_REF:0000015]